Evolution of Cellular Immunity Effector Cells; Perspective on Cytotoxic and Phagocytic Cellular Lineages
Evolution of Cellular Immunity Effector Cells; Perspective on Cytotoxic and Phagocytic Cellular Lineages. Edna Ayerim Mandujano-Tinoco, et al. Cells. 2021 Aug;10(8):1853. PMC8394812, F1

Molecular mechanisms guiding phagocytosis in different organisms. Although the phagocytic lineages and their molecular mechanisms guiding the process of phagocytosis could be different, they share several basic mechanisms with their ancestral form. Shown here: (left) the Toll pathway in Drosophila is activated by spaetzle, leading to an intracellular signaling that results in the degradation of cactus and the concomitant release of DIF/DORSAL which translocate to the nucleus and activate the transcription of immune genes including AMPs and drosomycin, which secreted as a response to infection []. (center) BsTLR1, Ras, MAPK, NFκB and cytokine homologs have been associated with the modulation of phagocytosis in B. Schlosseri. (?)—Represents missing functional or molecular validation. Similarly (right), mammalian TLRs are activated by microbial- and self-derived products leading to the activation of intracellular signaling cascade that results in the translocation of NFκB to the nucleus to activate the transcription of different cytokines and chemokines which enhance the phagocytic activity of the cells []. Created with BioRender.com.

Candidate Drosophila melanogaster genes, from OCR of the figure and alias matching: myo, Traf6, Tab2
Candidate Homo sapiens genes, from OCR of the figure and alias matching: CD36, IRAK4, TRAF6, TAB2, TAB3
Candidate Mus musculus genes, from OCR of the figure and alias matching: Tol1, Cd36, Irak1, Irak4, Traf6, Tab2, Tab3
